# ATP + Phenylpyruvate + 3-Pheny-2-oxopropanoyl-[pcp] <=> AMP + Diphosphate + Polyporic acid + Peptidyl-carrier protein
KEGG reaction R13511

## Equation
ATP + Phenylpyruvate + 3-Pheny-2-oxopropanoyl-[pcp] <=> AMP + Diphosphate + Polyporic acid + Peptidyl-carrier protein

## Compounds
  ATP (C00002, C10H16N5O13P3)
  Diphosphate (C00013, H4P2O7)
  AMP (C00020, C10H14N5O7P)
  Phenylpyruvate (C00166, C9H8O3)
  Peptidyl-carrier protein (C21097, HSR)
  3-Pheny-2-oxopropanoyl-[pcp] (C23048, C9H7O2SR)
  Polyporic acid (C23049, C18H12O4)

## Enzymes
  polyporic acid synthase (EC 6.4.1.11)

## Orthologs
  polyporic acid synthase (corA, hapA1_2, K28353)

## Comment
  the second step of two-step reaction (see R13509, R13510+R13511)
